ulongamide F (cpd22669) in ModelSEED biochemistry

formula C30H49N5O6S, charge 0, mass 607.0; SMILES CCC[C@H]1NC(=O)c2csc(n2)[C@H](C)NC(=O)[C@H](C(C)C)N(C)C(=O)[C@H](C(C)C)NC(=O)[C@H]([C@@H](C)CC)OC(=O)[C@H]1C; InChIKey LOMSNBSLWHBACM-LNJFAXJLSA-N

MetaCyc CPD-10404

Formed in:
- H2O [inside] + ATP [inside] + ulongamide F [outside] => ADP [inside] + Phosphate [inside] + H+ [inside] + ulongamide F [inside] (rxn18623, EC 3.6.3.23)